RsaL regulon
Pseudomonas aeruginosa PAO1, CollecTF

Regulator gene: G3XD78, regulatory protein RsaL

Repressed targets (4):
- lasI (PA1432), acyl-homoserine-lactone synthase: site TATGAAATTTGCATA at NC_002516.2:1559206-1559220, Beta-gal reporter assay, DNAse footprinting, EMSA, PMID 18045385; site TATGAAATTTGCATA at NC_002516.2:1559206-1559220, Beta-gal reporter assay, EMSA, Site directed mutagenesis, Western blot (quantitative) expression analysis, PMID 17172347
- phzA1 (PA4210), phenazine biosynthesis protein: site TATGCAATCCACATC at NC_002516.2:4713451-4713465, DNA-array expression analysis, EMSA, PMID 18045385
- phzM (PA4209), phenazine-specific methyltransferase: site TAGCAATCCCGCATA at NC_002516.2:4713380-4713394, DNA-array expression analysis, EMSA, PMID 18045385
- hcnA (PA2193), hydrogen cyanide synthase subunit HcnA: site TACCCACCTGTCATG at NC_002516.2:2412460-2412474, DNA-array expression analysis, EMSA, PMID 18045385
